Organism: Shigella flexneri serotype 5b (strain 8401)

Sub-pathway: succinate from succinyl-CoA (ligase route)
Step 1 of 1: Succinate--CoA ligase [ADP-forming] subunit beta, gene sucC (SFV_0608), UniProt Q0T6W6, EC 6.2.1.5
  succinyl-CoA + ADP + phosphate => succinate + ATP + CoA [RHEA:17661]
  succinyl-CoA + GDP + phosphate => GTP + succinate + CoA [RHEA:22120]
  Cofactors: Mg(2+)
  Function: Succinyl-CoA synthetase functions in the citric acid cycle (TCA), coupling the hydrolysis of succinyl-CoA to the synthesis of either ATP or GTP and thus represents the only step of substrate-level phosphorylation in the TCA. The beta subunit provides nucleotide specificity of the enzyme and binds the substrate succinate, while the binding sites for coenzyme A and phosphate are found in the alpha subunit.
  Evidence for the pathway: by sequence model

Pathway: tricarboxylic acid cycle (carbohydrate metabolism) in Shigella flexneri serotype 5b (strain 8401).
